19-O-beta-D-glucopyranosyl steviol (cpd34317) in ModelSEED biochemistry

formula C26H39O8, charge -1, mass 480.597; SMILES C=C1C[C@@]23CC[C@H]4[C@@](C)(CCC[C@@]4(C)C(=O)[O-])[C@@H]2CC[C@]1(O[C@@H]1O[C@H](CO)[C@@H](O)[C@H](O)[C@H]1O)C3; InChIKey QSIDJGUAAUSPMG-CULFPKEHSA-M

Synonyms: glucosilsteviol; steviolmonoside

MetaCyc CPD-14502; ChEBI 145010

Formed in:
- UDP-glucose + (14alpha)-13-hydroxykaur-16-en-18-oic-acid <=> UDP + H+ + 19-O-beta-D-glucopyranosyl steviol (rxn40654)
- UDP-glucose + Steviol <=> UDP + H+ + 19-O-beta-D-glucopyranosyl steviol (rxn55117)
Consumed in:
- UDP-glucose + 19-O-beta-D-glucopyranosyl steviol <=> UDP + H+ + 13-O-beta-sophorosyl-steviol (rxn41229)
- UDP-glucose + 19-O-beta-D-glucopyranosyl steviol <=> UDP + 1-o-[(5 (rxn43558)